Pias1 (MGI:MGI:1913125)
GO-CAM causal activity model. Organism: Mus musculus.

Annotated activities:
- Pias1 acts causally upstream of or within cell surface receptor signaling pathway via JAK-STAT [PMID 9724754]
- Pias1 has protein binding; input Tbp [PMID 16522640]
- Pias1 has transcription corepressor activity [PMID 9724754]
Other statements:
- Pias1 (located in nucleus) [PMID 16522640]